MNXR154746: Metabolism (Formation/Degradation) of ArgtyrVal

Reaction: L-valine (MNXM199) + L-arginine (MNXM739527) + L-tyrosine (MNXM76) = Argtyrval (MNXM744635) + 2 H2O (WATER)
Mass and charge balanced.
Compounds:
- L-valine (MNXM199; chebi:57762), C5H11NO2, charge 0, SMILES CC(C)[C@H]([NH3+])C(=O)[O-]
- L-arginine (MNXM739527; chebi:32682), C6H15N4O2, charge 1, SMILES NC(=[NH2+])NCCC[C@H]([NH3+])C(=O)[O-]
- L-tyrosine (MNXM76; chebi:58315), C9H11NO3, charge 0, SMILES [NH3+][C@@H](CC1=CC=C(O)C=C1)C(=O)[O-]
- Argtyrval (MNXM744635; biggM:argtyrval), C20H33N6O5, charge 1, SMILES CC(C)[C@@H](NC(=O)[C@H](CC1=CC=C(O)C=C1)NC(=O)[C@H](N)CCCNC(N)=[NH2+])C(=O)O
- H2O (WATER; mnx:WATER), H2O, charge 0, SMILES [H]O[H]

The same reaction in each source database:
- BiGG ARGTYRVALr (Metabolism (Formation/Degradation) of ArgtyrVal): L-Arginine + L-Tyrosine + L-Valine = 2 H2O H2O + Argtyrval
